Organism: Homo sapiens
Source: CollecTRI
Content: signed transcription factor to target gene interactions collected from curated and text-mined resources

Targets with no sign in the literature, counted as activated by default (8):
- FBN1 (fibrillin 1): ExTRI; PMID 18407260
- EMX2 (empty spiracles homeobox 2): ExTRI; PMID 18407260
- BMP2 (bone morphogenetic protein 2): ExTRI; PMID 18407260
- TPM2 (tropomyosin 2): GEREDB; PMID 11359793
- BMP4 (bone morphogenetic protein 4): ExTRI; PMID 18407260
- SOX9 (SRY-box transcription factor 9): GEREDB; PMID 20201966
- MCL1 (MCL1 apoptosis regulator, BCL2 family member): ExTRI; PMID 11359793
- NCAM1 (neural cell adhesion molecule 1): GEREDB; PMID 12489161

Transcription factor: BARX1 (BARX homeobox 1)
